Acvrl1 (MGI:MGI:1338946)
GO-CAM causal activity model. Organism: Mus musculus.

Annotated activities:
- Acvrl1 has activin receptor activity, type I [sequence orthology: GO_REF:0000008]
- Acvrl1 acts causally upstream of or within BMP signaling pathway [mutant phenotype: PMID 22783020]
- Acvrl1 acts causally upstream of or within transforming growth factor beta receptor signaling pathway [direct assay: PMID 14580334]
- Acvrl1 acts causally upstream of or within in utero embryonic development [mutant phenotype: PMID 17911384]
- Acvrl1 acts causally upstream of or within positive regulation of angiogenesis [genetic interaction: PMID 23868260]
- Acvrl1 acts causally upstream of or within blood vessel morphogenesis [mutant phenotype: PMID 17911384]
- Acvrl1 acts causally upstream of or within angiogenesis [mutant phenotype: PMID 10716993]
- Acvrl1 has protein binding; input Tgfbr1 [physical interaction: PMID 14580334]
- Acvrl1 has transforming growth factor beta receptor activity [sequence orthology: GO_REF:0000008]
Other statements:
- Acvrl1 (located in cell surface) [sequence orthology: GO_REF:0000008]